Type: protein
Organism: Homo sapiens

Curated causal relations that act on it:
Ub:E2 (complex: E2 conjugating enzyme, Ubiquitin) up-regulates the activity of [this protein] by ubiquitination.
  Evidence (PMID 34199813; Homo sapiens): The ubiquitination process is mediated sequentially by three classes of enzymes consisting of a Ub-activating enzyme E1, a Ub-conjugating enzyme E2, and a Ub ligase E3. Ub is first activated by E1 in an adenosine 5′-triphosphate (ATP)-dependent manner t

[this protein] ([this protein]) destabilizes [this protein] by polyubiquitination.
  Evidence (PMID 23402750; Homo sapiens, HEK-293 cell): A ubiquitination assay performed in HEK293T cells further confirmed the E3 ubiquitin ligase activity and self-ubiquitination activity of [this protein] and the requirement of the RING finger domain. Importantly, the treatment of HEK293T cells with a proteasome inhibitor stabilized poly-ubiquitinated [this protein], indicating that self-ubiquitination promoted the proteasomal degradation of [this protein].

Regulated entity: TRIM62
Identifier: Q9BVG3
Protein name: E3 ubiquitin-protein ligase TRIM62